MNXR188661: Phenylacetyl-CoA oxygenase/reductase

Reaction: phenylacetyl-CoA + H2 + O2 = 1,2-Dihydroxy-1,2-dihydrophenylacetyl-CoA
Not balanced or not checked.

The same reaction in each source database:
- BiGG PHACOAOR (Phenylacetyl-CoA oxygenase/reductase): 1,2-Dihydroxy-1,2-dihydrophenylacetyl-CoA = Hydrogen + O2 O2 + Phenylacetyl-CoA
- ModelSEED rxn12776 (Phenylacetyl-CoA oxygenase/reductase; PHACOAOR): O2 + Phenylacetyl-CoA + H2 = 1,2-Dihydroxy-1,2-dihydrophenylacetyl-CoA
